# Ras-like protein family member 11B
KEGG ortholog K07853
Symbol: RASL11B

Functional classification
GTP-binding proteins > Small (Monomeric) G-proteins > Ras Family > Others - mammals

Genes in model organisms
Homo sapiens (human): RASL11B
Rattus norvegicus (rat): Rasl11b
